Reaction: 2 H2O + 2 GTP + 2 Glutamine <-> 2 Phosphate + 2 GDP + 2 Glutamate + Adenosyl cobyrinate a,c diamide (SABIO-RK)